Curated chemical-gene interactions, Comparative Toxicogenomics Database
Organism: Homo sapiens

The compound results in decreased activity of protein:
- CYP1A1 (PMID 27444380)
- CYP3A4 (PMID 15860655)
- POR (PMID 23146034)

Interactions in context:
- the compound inhibits the reaction [CYP3A4 protein results in increased oxidation of Nifedipine] (PMID 23146034)

Compound: 6',7'-dihydroxybergamottin (MeSH C104774)
